Increase, Fat mass
Key event 2333, AOP-Wiki

Level of organisation: Organ
Upstream events: Increase, Lipid droplet; Increase, perilipin-2
Downstream events: Increase, body mass index

Part of:
- Mineralocorticoid Receptor Activation Leading to Increased Body Mass Index (AOP 580, as key event)